Possible Homo sapiens genes, matched automatically to the figure's text: ARF1, RHBDF2, PSD4

Caption: A Hypothetical Model for Plastid Targeting of Glycoproteins from the Golgi Apparatus through the Secretory Pathway.The plastid-destined glycoproteins, such as AmyI-1 and NPP1, are synthesized in the ER lumen and transported to the Golgi apparatus. Plastid targeting of glycoproteins is prevented by the drug Brefeldin A and/or mutants of ARF1 and SAR1, indicating that membrane trafficking is essential to their plastid targeting. The Golgi bodies with cargo, which are specialized for delivering cargo to the plastids, might move to the plastid in a targeting signal–dependent manner, after which small membrane vesicles derived from the Golgi adhere to the envelope membrane of the plastid. Both the membrane component and glycoprotein cargo are eventually imported into the interior of the plastid through the envelope membranes via as yet unknown translocation machinery.
Paper: The Rice α-Amylase Glycoprotein Is Targeted from the Golgi Apparatus through the Secretory Pathway to the Plastids. Aya Kitajima, et al. Plant Cell. 2009 Sep;21(9):2844-2858. PMC2768910, F9
Pathway figure: A Hypothetical Model for Plastid Targeting of Glycoproteins from the Golgi Apparatus through the Secretory Pathway.The plastid-destined glycoproteins, such as AmyI-1 and NPP1, are synthesized in the ER lumen and transported to the Golgi apparatus
